Relations of Homo sapiens histaminium in Recon X, through Pathway Commons
Pathway Commons derived these pairs by rule from the database's reactions. Any PMIDs belong to those reactions, and may not test the pair.

histaminium is produced from L-histidine [PMID 14466899].
histaminium is used to produce N(tele)-methylhistaminium [PMID 7943261]; S-adenosyl-L-homocysteine [PMID 7943261]; ammonium [PMID 8920635, 9653080, 10344773, 15035803]; hydrogen peroxide [PMID 8920635, 9653080, 10344773, 15035803, 19764817]; imidazole-4-acetaldehyde [PMID 8920635, 9653080, 10344773, 15035803, 19764817].
histaminium reacts with S-adenosyl-L-methionine [PMID 7943261].